human milk oligosaccharide degradation locus of Bacteroides thetaiotaomicron (PUL0356)
============================================================

Experimentally studied polysaccharide utilization locus (dbCAN-PUL).
Substrate: human milk oligosaccharide
Direction: degradation
Organism: Bacteroides thetaiotaomicron
Genome: AE015928.1, 6174951-6185842
Loci: BT_4705-BT_4712
Evidence: microarray
PMID: 16968696
CAZyme families: GH18
Paper: Functional genomic and metabolic studies of the adaptations of a prominent adult human gut symbiont, Bacteroides thetaiotaomicron, to the suckling period. 16968696, J Biol Chem. 2006 Nov 24;281(47):36269-79. doi: 10.1074/jbc.M606509200. Epub 2006 Sep 12.

The adult human gut microbiota is dominated by two divisions of Bacteria, the Bacteroidetes and the Firmicutes. Assembly of this community begins at birth through processes that remain largely undefined. In this report, we examine the adaptations of Bacteroides thetaiotaomicron, a prominent member of the adult distal intestinal microbiota, during the suckling and weaning periods. Germ-free NMRI mice were colonized at birth from their gnotobiotic mothers, who harbored this anaerobic Gram-negative saccharolytic bacterium. B. thetaiotaomicron was then harvested from the ceca of these hosts during the suckling period (postnatal day 17) and after weaning (postnatal day 30). Whole genome transcriptional profiles were obtained at these two time points using custom B. thetaiotaomicron GeneChips. Transcriptome-based in silico reconstructions of bacterial metabolism and gas chromatography-mass spectrometry and biochemical assays of carbohydrate utilization in vivo indicated that in the suckling gut B. thetaiotaomicron prefers host-derived polysaccharides, as well as mono- and oligosaccharides present in mother's milk. After weaning, B. thetaiotaomicron expands its metabolism to exploit abundant, plant-derived dietary polysaccharides. The bacterium's responses to postnatal alterations in its nutrient landscape involve expression of gene clusters encoding environmental sensors, outer membrane proteins involved in binding and import of glycans, and glycoside hydrolases. These expression changes are interpreted in light of a phylogenetic analysis that revealed unique expansions of related polysaccharide utilization loci in three human alimentary tract-associated Bacteroidetes, expansions that likely reflect the evolutionary adaptations of these species to different nutrient niches.

Genes in order:

BT_4704, 1-27 (+): O-succinylbenzoic acid--CoA ligase
BT_4705, 1-570 (-): transcription factor, GerE,DBD-SUPERFAMILY + 0039939
BT_4706, 795-1718 (+): signal transduction protein, FecR
BT_4707, 1968-5267 (+): transporter, TC 1.B.14.6.13
BT_4708, 5292-6887 (+): transporter, TC 8.A.46.2.2
BT_4709, 6930-7871 (+): CAZyme, GH18
BT_4710, 7895-9103 (+): Concanavalin A-like lectin/glucanase
BT_4711, 9121-10083 (+): conserved hypothetical protein
BT_4712, 10146-10892 (+): conserved hypothetical protein